farnesol
Type: chemical
Organism: Homo sapiens
Identifier: CHEBI:28600

Targets:
farnesol (chemical) down-regulates the activity of UGT1A1 by chemical inhibition. PMID 21030469